Automatic matches of the figure's words to Homo sapiens gene names (unchecked): ABL1, HSPA8, NFKBIA, ERBB2, EGFR, PIK3R1, HSP90AA1, CTNNB1, GSK3B, CHUK, NFKB1

Caption: This subnetwork contains 18 interactions. The highlighted solid edge represents the interaction presents in the corresponding OLP. The highlighted dashed edges represent the interactions of the potential oncogenic pathway (ABL1 CTNNB1 NFKB1). Blue edges represent protein physical interactions and orange nodes represent genes participating in the known or potential oncogenic pathways.
Paper: Prediction of Oncogenic Interactions and Cancer-Related Signaling Networks Based on Network Topology. Marcio Luis Acencio, et al. PLoS One. 2013;8(10):e77521. PMC3808429, Figure 6
Pathway figure: Prediction of Oncogenic Interactions and Cancer-Related Signaling Networks Based on Network Topology
